aquaporin-6
KEGG ortholog K09868
Symbol: AQP6

Functional classification:
* KEGG Orthology (KO) > Brite Hierarchies > Protein families: signaling and cellular processes > Transporters
* Transporters > Other transporters > Aquaporins and small neutral solute transporters > Aquaporins

Genes in model organisms:
* Homo sapiens (human): AQP6
* Mus musculus (house mouse): Aqp6
* Rattus norvegicus (rat): Aqp6

Cross-references:
* GO: 0015250
* TC: 1.A.8.8

References:
* Ishibashi K et al. Aquaporin water channels in mammals. Clin Exp Nephrol 13:107-17 (2009) PMID:19085041
